# Fumagillin
KEGG compound C09668

Properties:
- Formula: C26H34O7
- Exact mass: 458.2305
- Mol weight: 458.54

Reactions:
- Prefumagillin <=> Fumagillin (R13147)

Pathways:
- Biosynthesis of various antibiotics (map00998)
- Metabolic pathways (map01100)
- Biosynthesis of secondary metabolites (map01110)

Modules:
- Fumagillin biosynthesis, farnesyl-PP => fumagillin (M00969)

Classification:
- Lipids > PR  Prenol lipids > PR01 Isoprenoids > PR0103 C15 isoprenoids (sesquiterpenes) > PR010306 Bisabolane sesquiterpenoids
- Anatomical Therapeutic Chemical (ATC) classification > P ANTIPARASITIC PRODUCTS, INSECTICIDES AND REPELLENTS > P01 ANTIPROTOZOALS > P01A AGENTS AGAINST AMOEBIASIS AND OTHER PROTOZOAL DISEASES > P01AX Other agents against amoebiasis and other protozoal diseases > P01AX10 Fumagillin
- Secondary metabolites in pathway maps [br08011.html] > Biosynthetic pathways and modules of secondary metabolites

Comment:
- ATC code: P01AX10

Cross-references:
- CAS: 23110-15-8
- PubChem: 11858
- ChEBI: 48635
- LIPIDMAPS: LMPR0103060003
- KNApSAcK: C00003133
- J-GLOBAL: J68.363I
